A compound

Properties:
* Formula: H3P2O7R

Reactions:
* this compound + H2O <=> Monoterpenol + Diphosphate (R03016, EC 3.1.7.3)

This compound is Monoterpenyl diphosphate.
KEGG compound C03517

Comment:
* Generic compound in reaction hierarchy
* R = monoterpenyl group

Cross-references:
* PubChem: 6326
